Type: antibody, approved drug

Targets:
- cytotoxic T-lymphocyte-associated protein 4 (CD152) [CTLA4] (antibody, binding; pEC50 10.1; human; PMID 36872527)
- programmed cell death 1 (CD279) [PDCD1] (antibody, binding; pEC50 10.3; human; PMID 36872527)

Ligand: cadonilimab